MNXR136187: Phosphatidylglycerol phosphate phosphatase (Ecoli)

Reaction: Phosphatidylglycerophosphate + H2O = Phosphatidylglycerol (Ecoli) + phosphate
Not balanced or not checked.
EC numbers: 3.1.3.27 (phosphatidylglycerophosphatase)

The same reaction in each source database:
- ModelSEED rxn10107 (Phosphatidylglycerol phosphate phosphatase (Ecoli); PGPP_EC): H2O + Phosphatidylglycerophosphate = Phosphate + Phospatidylglycerol (Ecoli)
